Organism: Streptococcus pneumoniae (strain P1031)

Sub-pathway: (S)-lactate from pyruvate
Step 1 of 1: L-lactate dehydrogenase, gene ldh (SPP_1258), UniProt C1CKW1, EC 1.1.1.27
  (S)-lactate + NAD(+) = pyruvate + NADH + H(+) [RHEA:23444]
  Regulation: Allosterically activated by fructose 1,6-bisphosphate (FBP).
  Location: Cytoplasm
  Evidence for the pathway: by sequence model

Pathway: pyruvate fermentation to lactate (fermentation) in Streptococcus pneumoniae (strain P1031).
